Purine compound conversions play an important role in cell's nucleotide balance redirecting sourses of energy and bases between different biosynthetic pathways. It is also forms one of the central networks in cell signaling.
On absence of purine biosynthesis parasitic microorganims depend on purine salvage pathways by reusing compounds which they can transport from their host cells. A. pernix does not encode enzymes of the de novo purine biosynthesis pathway (unlike the euryarchaea with completely sequenced genomes). The enzymes for interconversion of IMP, GMP and AMP are present, and it appears likely that A. pernix partly relies on salvage pathways for the formation of purine nucleotides, but also probably imports nucleosides and/or bases into the cell. In this respect, A. pernix is similar to such parasitic bacteria as H. pylori, Borrelia burgdorferi, and Chlamydia that do not possess purine biosynthesis capabilities either and import nucleosides or bases from the surrounding medium. (For more details see:(Natale DA, Shankavaram UT, Galperin MY, Wolf YI, Aravind L, Koonin EV. Towards understanding the first genome sequence of a crenarchaeon by genome annotation using clusters of orthologous groups of proteins (COGs).

These are the curators' notes on the SEED subsystem Purine conversions.